Organism: Pseudomonas aeruginosa PAO1
Location: Cytoplasmic
General function: regulation of transcription, DNA-templated
Specific function: sequence-specific DNA binding transcription factor activity

Protein: hypothetical protein (PA0121)